Disease: Lassa fever
KEGG disease H00386
Category: Viral infectious disease

Lassa fever is an acute viral hemorrhagic illness caused by Lassa virus (LASV), an Old World arenavirus in the Arenaviridae family of -ssRNA viruses, and transmitted by rodents. LASV was first discovered in 1969 in Nigeria.

[Pathogens]
- Lassa mammarenavirus

[Parent group]
- Arenaviral hemorrhagic fever

[Classification]
- Human diseases in ICD-11 classification > 01 Certain infectious or parasitic diseases > Certain zoonotic viral diseases > 1D61  Arenavirus disease
- Genome-based classification of infectious diseases > Viral infections > Infections caused by -ssRNA viruses
- Infectious diseases by law in Japan [br08406.html]
- Specified pathogens by law in Japan [br08416.html]

[Cross-references]
- ICD-11: 1D61.2
- MeSH: D007835

[References]
- Gunther S and Lenz O. Lassa virus. Crit Rev Clin Lab Sci 41:339-90 (2004) doi:10.1080/10408360490497456
- Khan SH et al. New opportunities for field research on the pathogenesis and treatment of Lassa fever. Antiviral Res 78:103-15 (2008) doi:10.1016/j.antiviral.2007.11.003
- Ogbu O et al. Lassa fever in West African sub-region: an overview. J Vector Borne Dis 44:1-11 (2007)
- Curtis N. Viral haemorrhagic fevers caused by Lassa, Ebola and Marburg viruses. Adv Exp Med Biol 582:35-44 (2006) doi:10.1007/0-387-33026-7_4
